Curated chemical-gene interactions, Comparative Toxicogenomics Database
Organism: Columbidae

Interactions in context:
- the compound binds to and affects the activity of HTR1A protein (PMID 9163561)

Compound: 5-methoxy 3-(1,2,3,6-tetrahydro-4-pyridinyl)1H indole (MeSH C025145)
